Genes with mutations that cause monogenic, severe T-cell immunodeficiency in humans can be intrinsic to the thymic epithelium or to T cells
The genetic basis of severe combined immunodeficiency and its variants. Diana Tasher, et al. Appl Clin Genet. 2012;5:67-80. PMC3681194, Figure 1

Genes with mutations that cause monogenic, severe T-cell immunodeficiency in humans can be intrinsic to the thymic epithelium or to T cells. (A) Genetic defects that are intrinsic to thymic epithelial cells ultimately affect the antigen-presentation pathway. (B) Genetic defects that are intrinsic to T cells include those that affect T-cell receptor (TCR) signaling, cytokine signaling, somatic recombination, or basic cellular processes. Other genes that are important to these pathways or processes, but have not been linked to severe T-cell deficiency in humans are shown in grey. Copyright © 2008. Nature Publishing Group. Adapted with permission from Liston A, Enders A, Siggs OM. Unravelling the association of partial T-cell immunodeficiency and immune dysregulation. Nat Rev Immunol. 2008;8:546.Abbreviations: ADA, adenosine deaminase; ATM, ataxia-telangiectasia mutated; CBL, Casitas B-lineage lymphoma; CIITA, class II transactivator; DCLRE1C, DNA crosslink repair 1C; DNMT3β, DNA cytosine-5 methyltransferase 3β; ER, endoplasmic reticulum; FOXN1, forkhead box N1; GADS, GRB2-related adaptor protein; IL-2RΓ, IL-2 receptor Γ-chain; IL-7, interleukin-7; IL-7Rα, IL-7 receptor α-chain; JAK, Janus kinase; LAT, linker for activation of T cells; LIG4, ligase IV; MRE11A, meiotic recombination 11 homolog A; Nibrin, Nijmegen breakage syndrome 1; NP, nucleoside phosphorylase; CRACM1, calcium release-activated calcium modulator 1; RAG, recombination-activating gene; RFX5, regulatory factor X5; RFXANK, RFX-associated ankyrin-containing protein; RFXAP, RFX-associated protein; RMRP, RNA component of mitochondrial RNA-processing endoribonuclease; SLP76, SRC-homology-2-domain-containing leukocyte protein of 76 kDa; SMARCAL1, SWI/SNF-related matrix-associated actin-dependent regulator of chromatin a-like 1; SP110, SP110 nuclear body protein; STAT5B, signal transducer and activator of transcription 5B; TAP, transporter associated with antigen processing; TAPBP, TAP-binding protein; TSAD, T-cell-specific adaptor protein; ZAP70, ζ-chain-associated protein kinase of 70 kDa.

Text mining of the figure suggests these Homo sapiens genes: RFXAP, RFX5, RFXANK, TAPBP, TAP2, JAK3, ADA, RMRP, CBL, LIG4, ATM, RAG2, DNMT3B, SP110, ZAP70
